Pathway: L-isoleucine biosynthesis
Organism: Nautilia profundicola (strain ATCC BAA-1463 / DSM 18972 / AmH)

Class: Amino-acid biosynthesis

Sub-pathway: L-isoleucine from 2-oxobutanoate
Step 3 of 4: Dihydroxy-acid dehydratase, gene ilvD (NAMH_1743), UniProt B9L6Y0, EC 4.2.1.9
  (2R)-2,3-dihydroxy-3-methylbutanoate => 3-methyl-2-oxobutanoate + H2O [RHEA:24809]
  (2R,3R)-2,3-dihydroxy-3-methylpentanoate => (S)-3-methyl-2-oxopentanoate + H2O [RHEA:27694]
  Cofactors: [2Fe-2S] cluster, Mg(2+)
  Evidence for the pathway: by sequence model
